Candidate Homo sapiens genes, from OCR of the figure and alias matching: TBK1, IRF3, DBR1, TLR3, TRAF3, STAT1, TYK2, JAK1, STAT2, IRF9
Candidate Mus musculus genes, from OCR of the figure and alias matching: Tbk1, Dbr1, Tlr3, Traf3, Ifna, Br, Stat1, Tyk2, Jak1, Stat2, Irf9

Caption: Monogenic inborn errors of the TLR3-IFN circuit or snoRNA31 confer susceptibility to forebrain HSE, whereas inborn errors of DBR1 underlie brainstem HSE. TLR3 signaling is initiated by the recognition of dsRNA, inducing activation of the IRF3 and NF-κB pathways via TRIF, leading to the production of IFN-α/β and/or IFN-λ. Mutations of six TLR3 signaling pathway genes (TLR3, UNC93B1, TRIF, TRAF3, TBK1, and IRF3, highlighted in blue) have been found in patients with forebrain HSE. Mutations of other two genes of the TLR3-IFN circuit (NEMO, STAT1, in orange) have been found in patients suffering from HSE together with mycobacterial disease. Impaired TLR3-dependent, IFN-mediated cortical neuron- and oligodendrocyte-autonomous anti-HSV-1 immunity may underlie the pathogenesis of HSE in patients with TLR3 pathway gene defects. SnoRNA31 deficiency impairs cortical neuron-intrinsic immunity to HSV-1. DBR1 is a protein that shuttles between the cell nucleus and cytoplasm. DBR1 deficiency leads to defective RNA lariat metabolism and impaired cell-intrinsic immunity to HSV-1, despite normal cellular responses to stimulation with TLR3 or IFN-α/β. The fine molecular and cellular mechanisms by which snoRNA31 or DBR1 (in violet) deficiencies cause forebrain and brainstem HSE, respectively, remain to be dissected in detail.
Paper: Herpes simplex virus encephalitis of childhood: inborn errors of central nervous system cell-intrinsic immunity. Shen-Ying Zhang. Hum Genet. ;139(6-7):911-918. PMC7739442, F1
Pathway figure: Inborn errors of immunity conferring predisposition to childhood HSE
